Organism: Streptococcus agalactiae NEM316
Source: CollecTF

Repressed targets (3):
- gbs2018: site TATTTTAAT at NC_004368.1:2091832-2091840, Beta-gal reporter assay, DNA-array expression analysis, DNAse footprinting, EMSA, PMID 15554966; site TATTTTAAT at NC_004368.1:2091918-2091926, Beta-gal reporter assay, DNA-array expression analysis, DNAse footprinting, EMSA, PMID 15554966
- gbs0644: site TATTTTAAT at NC_004368.1:660785-660793, Beta-gal reporter assay, DNA-array expression analysis, DNAse footprinting, EMSA, PMID 15554966
- gbs1895: site TTTTTTAAT at NC_004368.1:1961757-1961765, Beta-gal reporter assay, DNA-array expression analysis, DNAse footprinting, EMSA, PMID 15554966; site TTTATTAAT at NC_004368.1:1961779-1961787, Beta-gal reporter assay, DNA-array expression analysis, DNAse footprinting, EMSA, PMID 15554966

Regulon: CovR regulon
Regulator gene: Q8DY68
